Reaction: H2O + 6-Formylpterin <-> NH3 + 2,4-Dihydroxy-6-formylpteridine (SABIO-RK)
MetaNetX Reaction: MNXR172116

Agrobacterium tumefaciens: pterin deaminase (EC 3.5.4.11).
  6-Formylpterin + H2O => NH3 + 2,4-Dihydroxy-6-formylpteridine; recombinant; pH 7.7; kcat/Km(6-Formylpterin) 5.2e+06 M^-1 s^-1, Km(6-Formylpterin) 1.2e-05 ± 2e-06 M, kcat 64 ± 12 s^-1